Drug: Xenon Xe 129 hyperpolarized
KEGG drug D12496
Also called: Xenoview (TN)

## Properties
- Formula: Xe
- Exact mass: 128.9048
- Mol weight: 131.29

## Efficacy
- Diagnostic aid (contrast gas, lung ventilation), Radioactive agent

## Classification
- Anatomical Therapeutic Chemical (ATC) classification > V VARIOUS > V04 DIAGNOSTIC AGENTS > V04C OTHER DIAGNOSTIC AGENTS > V04CX Other diagnostic agents > V04CX12 Xenon
- New drug approvals in the USA [br08319.html] > New molecular entities and new therapeutic biological products
- New drug approvals in the USA, Europe and Japan [br08328.html] > Approval dates by FDA, EMA and PMDA

## Comment
- ATC code: V04CX12
- Chemical structure group: DG00799
- Product (DG00799): D01901<JP> D06339<US> D12496<US>

## Cross-references
- CAS: 13965-99-6
- PubChem: 497620909
